An enzyme

[Reaction]
- isolithocholate + NADP+ = 3-oxo-5beta-cholan-24-oate + NADPH + H+

[Reactions in KEGG]
- Isolithocholate + NADP+ <=> 3-Oxo-5beta-cholanate + NADPH + H+ (R11146)

[Substrates]
- isolithocholate; NADP+

[Products]
- 3-oxo-5beta-cholan-24-oate; NADPH; H+

[Pathways]
- Secondary bile acid biosynthesis (map00121)

Name of this enzyme: 3beta-hydroxycholanate 3-dehydrogenase (NADP+)
EC 1.1.1.393
Class: Oxidoreductases > Acting on the CH-OH group of donors > With NAD+ or NADP+ as acceptor
Systematic name: isolithocholate:NADP+ 3-oxidoreductase
Also called: 3beta-hydroxysteroid dehydrogenase (ambiguous)

[Comment]
- This bacterial enzyme is involved, along with EC 1.1.1.52, 3alpha-hydroxycholanate dehydrogenase (NAD+), or EC 1.1.1.392, 3alpha-hydroxycholanate dehydrogenase (NADP+), in the modification of secondary bile acids to form 3beta-bile acids (also known as iso-bile acids). The enzyme catalyses the reaction in the reduction direction in vivo. Also acts on related 3-oxo bile acids. cf. EC 1.1.1.391, 3beta-hydroxycholanate 3-dehydrogenase (NAD+).

[Orthologs]
- 3beta-hydroxycholanate 3-dehydrogenase (NADP+) (K22607)

[History]
- EC 1.1.1.393 created 2016

[References]
- Akao T et al. 3 beta-Hydroxysteroid dehydrogenase of Ruminococcus sp. from human intestinal bacteria. J Biochem 99:1425-31 (1986) PMID:3458705
- Devlin AS and Fischbach MA. A biosynthetic pathway for a prominent class of microbiota-derived bile acids. Nat Chem Biol 11:685-90 (2015) PMID:26192599
